Relations of Homo sapiens PTDSS1 in Comparative Toxicogenomics Database, through Pathway Commons

PTDSS1 is affected by 17beta-estradiol [PMID 31614463]; FR900359 [PMID 37730182]; aflatoxin B1 [PMID 27153756]; caffeine [PMID 35688186]; cisplatin [PMID 27392435]; coumarin [PMID 35688186]; ivermectin [PMID 32959892]; methyl methanesulfonate [PMID 23649840]; sodium arsenite [PMID 34032870]; valproic acid [PMID 17963808, 23179753, 25979313, 29154799].